Organism: Pseudomonas aeruginosa PAO1
Location: Cytoplasmic Membrane
General function: transport
Specific function: ATPase activity, coupled to transmembrane movement of substances, ATP binding

## Gene Ontology
Component: membrane
Function: ATPase activity, coupled to transmembrane movement of substances; ATP binding
Process: transport

Protein: probable permease of ABC transporter (PA2409)